Candidate Drosophila melanogaster genes, from OCR of the figure and alias matching: CycE, wts, scrib, Fas2, Diap1, Rac1

Caption: Working model for Wts signaling from the BLJ. We propose that Dlg organizes two or more signaling complexes to repress invasive tumorigenesis. One complex includes Fas2 as a Dlg PDZ ligand. This complex includes an unknown activator of Wts (X) that represses EMT and proliferation, through regulation of Roe, CycE, DIAP1, and other unknown factors. DIAP1 promotes movement as part of a complex with Rac1, and by triggering Dlg cleavage (scissors, see text). The complex also includes Lgl and does not or only weakly interacts with Scrib (represented as a reduced intensity). Fas2–Dlg–Lgl also repress motility through an undefined pathway. A second complex has an unknown Dlg PDZ ligand (?). This complex is associated predominantly with Scrib, also includes Lgl, and represses EMT and proliferation. In addition to repressing DIAP1, Scrib may promote border cell movement by localizing Rac1, as in humans. Ex and Mer may also be involved in Wts signaling starting during midoogenesis (not shown, see text).
Paper: Basolateral Junctions Utilize Warts Signaling to Control Epithelial-Mesenchymal Transition and Proliferation Crucial For Migration and Invasion of Drosophila Ovarian Epithelial Cells. Min Zhao, et al. Genetics. 2008 Apr;178(4):1947-1971. PMC2323789, F10
Pathway figure: F igure  10.—
